MNXR203373: reaction in the MetaNetX namespace

Reaction: 2 3-amino-1,5-dihydropyridine-2,6-dione (MNXM1411883) + O2 (MNXM735438) = indigoidine (MNXM156781) + 2 H2O (WATER)
Mass and charge balanced.
Compounds:
- 3-amino-1,5-dihydropyridine-2,6-dione (MNXM1411883; chebi:231893), C5H6N2O2, charge 0, SMILES NC1=CCC(=O)NC1=O
- O2 (MNXM735438; chebi:15379), O2, charge 0, SMILES O=O
- indigoidine (MNXM156781; chebi:79296), C10H8N4O4, charge 0, SMILES NC1=C/C(=C2/C=C(N)C(=O)NC2=O)C(=O)NC1=O
- H2O (WATER; mnx:WATER), H2O, charge 0, SMILES [H]O[H]

The same reaction in each source database:
- Rhea 81507: 2 3-amino-1,5-dihydropyridine-2,6-dione + O2 = indigoidine + 2 H2O
